Chemokine
Organism: Homo sapiens
Source: ICELLNET, family

Members (78):
ACKR1, ACKR2, ACKR3, ACKR4, CCL1, CCL11, CCL13, CCL14, CCL15, CCL16, CCL17, CCL18, CCL19, CCL2, CCL20, CCL21, CCL22, CCL23, CCL24, CCL25, CCL26, CCL27, CCL28, CCL3, CCL3L1, CCL4, CCL4L1, CCL5, CCL7, CCL8, CCR1, CCR10, CCR2, CCR3, CCR4, CCR5, CCR6, CCR7, CCR8, CCR9, CCRL2, CX3CL1, CX3CR1, CXADR, CXCL1, CXCL10, CXCL11, CXCL12, CXCL13, CXCL14
CXCL16, CXCL2, CXCL3, CXCL5, CXCL6, CXCL8, CXCL9, CXCR1, CXCR2, CXCR3, CXCR4, CXCR5, CXCR6, DEFB1, DEFB103B, DEFB106B, DEFB4A, FPR2, HRH4, JAML, PF4, PF4V1, PITPNM3, PPBP, RARRES2, XCL1, XCL2, XCR1